Organism: Helicobacter pylori (strain ATCC 700392 / 26695) (Campylobacter pylori)

Sub-pathway: D-alanine from L-alanine
Step 1 of 1: Alanine racemase, gene alr (HP_0941), UniProt O25595, EC 5.1.1.1
  L-alanine = D-alanine [RHEA:20249]
  Cofactors: pyridoxal 5'-phosphate
  Evidence for the pathway: by sequence model

Pathway: D-alanine biosynthesis (amino-acid biosynthesis) in Helicobacter pylori (strain ATCC 700392 / 26695) (Campylobacter pylori).
